RN7SL3 (Homo sapiens): relations recorded in Comparative Toxicogenomics Database

RN7SL3 is affected by doxorubicin [PMID 29803840].